Tetrahydrofolate biosynthesis in Gallus gallus (Chicken)

Class: Cofactor biosynthesis

Sub-pathway: 5,6,7,8-tetrahydrofolate from 7,8-dihydrofolate
Step 1 of 1: Dihydrofolate reductase, gene DHFR, UniProt P00378, EC 1.5.1.3
  (6S)-5,6,7,8-tetrahydrofolate + NADP(+) = 7,8-dihydrofolate + NADPH + H(+) [RHEA:15009]
